Man1c1 (MGI:MGI:2446214)
Organism: Mus musculus
Type: Gene Ontology causal activity model

Annotated activities:
- Man1c1 has calcium ion binding [sequence orthology: GO_REF:0000008]
- Man1c1 has mannosyl-oligosaccharide 1,2-alpha-mannosidase activity [sequence orthology: GO_REF:0000008]
- Man1c1 acts causally upstream of or within mannose metabolic process [sequence orthology: GO_REF:0000008]
- Man1c1 acts causally upstream of or within proteoglycan biosynthetic process [sequence orthology: GO_REF:0000008]
Other statements:
- Man1c1 (located in Golgi apparatus) [sequence orthology: GO_REF:0000008]